Relations of Homo sapiens DRAXIN in Comparative Toxicogenomics Database, through Pathway Commons
Pathway Commons computed the links between genes from records about chemicals. Many just mean that two genes share a chemical or a treatment in the cited papers.

DRAXIN has its expression controlled by NOG [PMID 27188386].
DRAXIN is affected by 2-palmitoylglycerol [PMID 37199045]; Diallyl sulfide [PMID 36758788]; N-Nitrosopyrrolidine [PMID 32234424]; O-methyleugenol [PMID 32234424]; Resveratrol [PMID 23557933]; S-(1,2-dichlorovinyl)-L-cysteine [PMID 35811015]; aflatoxin B1 [PMID 21641981, 22100608, 32234424]; all-trans-retinoic acid [PMID 23724009]; benzo[a]pyrene [PMID 27901495, 30157460, 32234424]; benzo[e]pyrene [PMID 30157460]; cisplatin [PMID 27392435]; diallyl disulfide [PMID 36758788]; dorsomorphin [PMID 27188386]; ethyl methanesulfonate [PMID 23649840]; folic acid [PMID 21867686]; formaldehyde [PMID 23649840]; lipopolysaccharide [PMID 35811015]; methapyrilene [PMID 30157460]; methyl methanesulfonate [PMID 23649840]; methylmercury chloride [PMID 26272509, 27188386]; ozone [PMID 35430440]; phenylmercury acetate [PMID 26272509, 27188386]; sunitinib [PMID 31533062]; valproic acid [PMID 23179753, 25979313, 26272509, 27188386, 29154799].